Regulon: NfeR regulon
Organism: Escherichia coli K-12 MG1655
Source: RegulonDB 14.5
Regulator type: transcription factor
Targets: 2 genes (0 activated, 2 repressed, 0 both)
Site symmetry: inverted-repeat
Sequences: binding site in capitals, flanks in lower case
YqjI is a local transcription regulator that represses expression of the divergent operon, yqjH-yqjI, related to its autorepression and the synthesis of an NADPH-dependent ferric reductase. This regulator forms a complex with DNA in the absence of nickel, binding to a 20-bp-long sequence with an imperfect palindromic sequence. YqjI is inactivated under conditions of elevated nickel levels, and the presence of this divalent metal prevents its binding to the target gene. Thus, this regulator maintains the iron homeostasis during high levels of nickel However, in vitro studies have shown that YqjI can be affected by other divalent metals. The YqjI regulator is structurally related to the PadR family, which is characterized by a winged helix-turn-helix (WHTH) motif. The amino-terminal region of this protein is similar to the C-terminal SlyD protein and to the N-terminal RcnA protein. Comparison with the crystal structure of the AphA protein from Vibrio cholerae suggests that the amino terminal of YqjI contains the WHTH motif and that in the C-terminal domain is located the ligand-binding domain for oligomerization YqjI has been observed to be a possible hexamer. The characterization of the nickel binding site(s) within YqjI were determined by X-ray absorption spectroscopy.
Encoded by: nfeR
Also called: NfeR; YqjI
Active forms: NfeR
Inactive forms: NfeR-Ni(2+)
Effectors that inactivate it: Ni2+

Regulated transcription units and genes:
- nfeR (promoter nfeRp): nfeR, DNA-binding transcriptional repressor NfeR
    repressor, site aagaacgctcATATCAGATATAAATTAGATATATCTAATTAagcaaaagga at -7.0 from the transcription start; confirmed evidence (a person inferred or reviewed a computer inference of sequence function based on similarity to a consensus sequence.; binding of purified proteins; site mutation; gene expression analysis). PMID 21097627, 24982304
- nfeF (promoter yqjHp, sigma70): nfeF, NADPH-dependent Fe(3+)-chelate reductase
    repressor, site tgcgagttttATTTAGATATATCTGATTAccatcacgaa at 18.0 from the transcription start; confirmed evidence (a person inferred or reviewed a computer inference of sequence function based on similarity to a consensus sequence.; binding of purified proteins; site mutation; gene expression analysis). PMID 21097627, 24982304
